Organism: Mus musculus

Components:
1. Med14 (Mediator of RNA polymerase II transcription subunit 14, UniProt A2ABV5)
2. Med22 (Mediator of RNA polymerase II transcription subunit 22, UniProt Q62276)
3. Med16 (Mediator of RNA polymerase II transcription subunit 16, UniProt Q6PGF3)
4. Med26 (Mediator of RNA polymerase II transcription subunit 26, UniProt Q7TN02)
5. Med23 (Mediator of RNA polymerase II transcription subunit 23, UniProt Q80YQ2)
6. Med19 (Mediator of RNA polymerase II transcription subunit 19, UniProt Q8C1S0)
7. Med25 (Mediator of RNA polymerase II transcription subunit 25, UniProt Q8VCB2)
8. Med17 (Mediator of RNA polymerase II transcription subunit 17, UniProt Q8VCD5)
9. Med9 (Mediator of RNA polymerase II transcription subunit 9, UniProt Q8VCS6)
10. Med28 (Mediator of RNA polymerase II transcription subunit 28, UniProt Q920D3)
11. Med6 (Mediator of RNA polymerase II transcription subunit 6, UniProt Q921D4)
12. Med15 (Mediator of RNA polymerase II transcription subunit 15, UniProt Q924H2)
13. Med1 (Mediator of RNA polymerase II transcription subunit 1, UniProt Q925J9)
14. Med24 (Mediator of RNA polymerase II transcription subunit 24, UniProt Q99K74)
15. Med21 (Mediator of RNA polymerase II transcription subunit 21, UniProt Q9CQ39)
16. Med4 (Mediator of RNA polymerase II transcription subunit 4, UniProt Q9CQA5)
17. Med30 (Mediator of RNA polymerase II transcription subunit 30, UniProt Q9CQI9)
18. Med10 (Mediator of RNA polymerase II transcription subunit 10, UniProt Q9CXU0)
19. Med31 (Mediator of RNA polymerase II transcription subunit 31, UniProt Q9CXU1)
20. Med18 (Mediator of RNA polymerase II transcription subunit 18, UniProt Q9CZ82)
21. Med7 (Mediator of RNA polymerase II transcription subunit 7, UniProt Q9CZB6)
22. Med8 (Mediator of RNA polymerase II transcription subunit 8, UniProt Q9D7W5)
23. Med11 (Mediator of RNA polymerase II transcription subunit 11, UniProt Q9D8C6)
24. Med27 (Mediator of RNA polymerase II transcription subunit 27, UniProt Q9DB40)
25. Med29 (Mediator of RNA polymerase II transcription subunit 29, UniProt Q9DB91)
26. Med20 (Mediator of RNA polymerase II transcription subunit 20, UniProt Q9R0X0)

Evidence: biological system reconstruction evidence based on orthology evidence used in manual assertion (ECO:0005544)
References: PMID 35725906

Complex: Core mediator complex
Complex Portal accession: CPX-3264
Also called: L-mediator; Trap complex

Plays an essential role in gene expression regulation by acting as a bridge between DNA-binding transcription factors and the RNA polymerase II (RNAPII) transcription machinery, serving as a central scaffold within the pre-initiation complex. The Mediator complex is also targeted by sequence-specific, DNA-binding transcription factors and appears to regulate RNAPII at both the initiation and elongation stages of transcription. The Mediator complex, having a compact conformation in its free form, is recruited to promoters by direct interactions with regulatory proteins and unfolds to an extended conformation and partially surrounds RNAPII specifically interacting with the unphosphorylated form of its C-terminal domain. The Mediator complex dissociates from the RNA polymerase II holoenzyme and stays at the promoter when transcriptional elongation begins. Reversibly associates with the CKM complex (CPX-3266/ CPX-3267). Mediator lacking the CKM complex has a stimulatory effect on basal transcription. In contrast, Mediator containing the sub-complex represses basal transcription.

Properties: Molecular weight = >1 MDa. Organized into three sub-modules, termed Head, Middle and Tail which form self-contained segments of the Mediator structure connected by relatively small interfaces. The Mediator head module contains MED6, MED8, MED11, MED17, MED18, MED20, MED22, MED27, MED28, MED29 AND MED30 the middle module contains MED1, MED4, MED7, MED9, MED10, MED19,MED21, MED26 AND MED31, and the tail module contains MED23, MED24, MED25, MED14, MED15 and MED16. Interaction with RNAPII requires large conformational rearrangements made possible by changes at the module interfaces.

Gene Ontology: transcription coactivator activity (GO:0003713); positive regulation of transcription elongation from RNA polymerase II promoter (GO:0032968); RNA polymerase II transcriptional preinitiation complex assembly (GO:0051123); positive regulation of transcription initiation from RNA polymerase II promoter (GO:0060261); core mediator complex (GO:0070847); nucleus (GO:0005634)